Amino Acid Metabolism in Lactococcus lactis
Subsystem of Flahaut2013 - Genome-scale metabolic model of L.lactis (MG1363) (BioModels MODEL1310300000), a genome-scale metabolic model of Lactococcus lactis. It holds 51 reactions and 41 genes.

1. 2 hydroxy 3 methylbutanoate dehydrogenase (2H3MBDH)
   3 Methyl 2 oxobutanoate + H + Nicotinamide adenine dinucleotide reduced ⇌ 2 hydroxy 3 methyl butanoate + NAD+  (cytoplasm)
   Genes: llmg_1131

2. 2 hydroxy 3 methylpentanoate dehydrogenase (2H3MPDH)
   S 3 Methyl 2 oxopentanoate + H + Nicotinamide adenine dinucleotide reduced ⇌ 2 hydroxy 3 methyl pentanoate + NAD+  (cytoplasm)
   Genes: llmg_1131

3. 3 methyl 2 oxopentanoate decarboxylase (3MOPDC), EC 4.1.1.72
   S 3 Methyl 2 oxopentanoate + H → 2_Methylbutanal + CO2  (cytoplasm)

4. 2 methylbutanal dehydrogenase acid forming (2MBALDH)
   2_Methylbutanal + H2O + NAD+ ⇌ 2 methyl butanoic acid + 2 H + Nicotinamide adenine dinucleotide reduced  (cytoplasm)

5. 2 methylbutanoic acid transport H symport (2MBAt6)
   2 methyl butanoic acid [cytoplasm] + H [cytoplasm] ⇌ 2 methyl butanoic acid [extracellular] + H [extracellular]

6. 2 methylbutanal transport (2MBALt)
   2_Methylbutanal [cytoplasm] ⇌ 2_Methylbutanal [extracellular]

7. 2 oxoglutarate transport inout via proton symport (AKGt6)
   2_Oxoglutarate [extracellular] + H [extracellular] ⇌ 2_Oxoglutarate [cytoplasm] + H [cytoplasm]

8. acetyldiaminopimelate transaminase (ADPTA)
   2_Oxoglutarate + N6 Acetyl LL 2 6 diaminoheptanedioate + H ⇌ N Acetyl L 2 amino 6 oxopimelate + L_Glutamate  (cytoplasm)

9. aspartate transaminase (ASPTA2)
   4 Hydroxy L glutamate + 2_Oxoglutarate ⇌ D 4 Hydroxy 2 oxoglutarate + L_Glutamate  (cytoplasm)
   Genes: llmg_2019

10. aspartate transaminase (ASPTA4)
   2_Oxoglutarate + L_Cysteine + H ⇌ L_Glutamate + Mercaptopyruvate  (cytoplasm)
   Genes: llmg_2019

11. aspartate transaminase (ASPTA5)
   2_Oxoglutarate + L_Tyrosine ⇌ 3 4 Hydroxyphenyl pyruvate + L_Glutamate  (cytoplasm)
   Genes: llmg_0066 or llmg_2019

12. tyrosine transaminase (TYRTA), EC 2.6.1.1, 2.6.1.5, 2.6.1.57
   2_Oxoglutarate + L_Tyrosine ⇌ 3 4 Hydroxyphenyl pyruvate + L_Glutamate  (cytoplasm)
   Genes: llmg_1298

13. aspartate transaminase (ASPTA6)
   2_Oxoglutarate + L_Phenylalanine ⇌ L_Glutamate + Phenylpyruvate  (cytoplasm)
   Genes: llmg_0066 or llmg_2019

14. glutamate 5 kinase (GLU5K), EC 2.7.2.11
   ATP + L_Glutamate → ADP + L Glutamate 5 phosphate  (cytoplasm)
   Genes: llmg_0885

15. leucine transaminase (LEUTA), EC 2.6.1.42, 2.6.1.6, 2.6.1.67
   2_Oxoglutarate + L_Leucine ⇌ 4 Methyl 2 oxopentanoate + L_Glutamate  (cytoplasm)
   Genes: llmg_1181

16. L 2 hydroxyisocaproate dehydrogenase (2HXICDH)
   4 Methyl 2 oxopentanoate + H + Nicotinamide adenine dinucleotide reduced ⇌ L 2 hydroxyisocaproate + NAD+  (cytoplasm)
   Genes: llmg_1131

17. 2 oxoisovalerate dehydrogenase acylating 4 methyl 2 oxopentaoate (OIVD1)
   4 Methyl 2 oxopentanoate + Coenzyme_A + NAD+ ⇌ CO2 + Isovaleryl_CoA + Nicotinamide adenine dinucleotide reduced  (cytoplasm)
   Genes: (llmg_0073 and llmg_0074) and llmg_0072 and llmg_0071 Closed in the default model.

18. isovaleryl coa phosphotransacetylation (PTALEU)
   Isovaleryl_CoA + Phosphate → Coenzyme_A + isovaleryl_phosphate  (cytoplasm)
   Genes: llmg_0763

19. 2 oxoisovalerate dehydrogenase acylating 3 methyl 2 oxobutanoate (OIVD2), EC 1.2.1.25
   3 Methyl 2 oxobutanoate + Coenzyme_A + NAD+ → CO2 + Isobutyryl_CoA + Nicotinamide adenine dinucleotide reduced  (cytoplasm)
   Genes: (llmg_0073 and llmg_0074) and llmg_0072 and llmg_0071 Closed in the default model.

20. isobutyryl phosphotransacetylase (PTAVAL)
   Isobutyryl_CoA + Phosphate → Coenzyme_A + isobutyryl_phosphate  (cytoplasm)
   Genes: llmg_0763

21. 2 oxoisovalerate dehydrogenase acylating 3 methyl 2 oxopentanoate (OIVD3), EC 1.2.1, 1.2.1.25
   S 3 Methyl 2 oxopentanoate + Coenzyme_A + NAD+ → 2 Methylbutanoyl CoA + CO2 + Nicotinamide adenine dinucleotide reduced  (cytoplasm)
   Genes: (llmg_0073 and llmg_0074) and llmg_0072 and llmg_0071 Closed in the default model.

22. 2 oxobutanoyl coa phosphotransacetylation (PTAILE)
   2 Methylbutanoyl CoA + Phosphate → 2 methylbutanoyl p + Coenzyme_A  (cytoplasm)
   Genes: llmg_0763

23. 2 methylbutanoyl p acyl kinase (ACKILE)
   2 methylbutanoyl p + ADP → 2 methyl butanoic acid + ATP  (cytoplasm)
   Genes: llmg_2288 or llmg_2289

24. isobutyryl p acyl kinase (ACKVAL)
   ADP + isobutyryl_phosphate → 2 methylpropanoic acid + ATP  (cytoplasm)
   Genes: llmg_2288 or llmg_2289

25. 2 methylpropanoic acid transport H symport (2MPAt6)
   2 methylpropanoic acid [cytoplasm] + H [cytoplasm] ⇌ 2 methylpropanoic acid [extracellular] + H [extracellular]

26. isovaleryl p acyl kinase (ACKLEU)
   ADP + isovaleryl_phosphate → 3 methylbutanoic acid + ATP  (cytoplasm)
   Genes: llmg_2288 or llmg_2289

27. Phenylpyruvate decarboxylase (PHPDC)
   H + Phenylpyruvate → CO2 + Phenylacetaldehyde  (cytoplasm)
   Genes: llmg_2197

28. phenylpyruvate oxidation chemical (PHPYROX)
   O2 + Phenylpyruvate → Benzaldehyde + H + Oxalate  (cytoplasm)

29. L alanine transport inout via proton symport (ALA_Lt6)
   L_Alanine [extracellular] + H [extracellular] ⇌ L_Alanine [cytoplasm] + H [cytoplasm]
   Genes: llmg_0375 or llmg_0376

30. anthranilate synthase (ANS1)
   Chorismate + L_Glutamine → Anthranilate + L_Glutamate + H + Pyruvate  (cytoplasm)
   Genes: llmg_1030 and llmg_1031

31. anthranilate phosphoribosyltransferase (ANPRT), EC 2.4.2.18
   Anthranilate + 5 Phospho alpha D ribose 1 diphosphate → Diphosphate + N 5 Phospho D ribosyl anthranilate  (cytoplasm)
   Genes: llmg_1032

32. phosphoribosylanthranilate isomerase (PRAI), EC 5.3.1.24
   N 5 Phospho D ribosyl anthranilate ⇌ 1 2 Carboxyphenylamino 1 deoxy D ribulose 5 phosphate  (cytoplasm)
   Genes: llmg_1039

33. indole 3 glycerol phosphate synthase (IGPS), EC 4.1.1.48
   1 2 Carboxyphenylamino 1 deoxy D ribulose 5 phosphate + H → C 3 Indolyl glycerol 3 phosphate + CO2 + H2O  (cytoplasm)
   Genes: llmg_1038

34. tryptophan synthase indoleglycerol phosphate (TRPS1), EC 4.2.1.20
   C 3 Indolyl glycerol 3 phosphate + L_Serine → Glyceraldehyde 3 phosphate + H2O + L_Tryptophan  (cytoplasm)
   Genes: llmg_1041 and llmg_1042

35. Tryptophanyl tRNA synthetase (TRPTRS), EC 6.1.1.2
   ATP + tRNA Trp + L_Tryptophan → AMP + H + Diphosphate + L Tryptophanyl tRNA Trp  (cytoplasm)
   Genes: llmg_0079

36. Aspartyl tRNA synthetase (ASPTRS), EC 6.1.1.12, 6.1.1.23
   L_Aspartate + ATP + tRNA Asp → AMP + L Aspartyl tRNA Asp + H + Diphosphate  (cytoplasm)
   Genes: llmg_2215

37. chorismate mutase (CHORM), EC 5.4.99.5
   Chorismate → Prephenate  (cytoplasm)
   Genes: llmg_2481

38. 3 dehydroquinate synthase (DHQS), EC 4.2.3.4
   2 Dehydro 3 deoxy D arabino heptonate 7 phosphate → 3_Dehydroquinate + Phosphate  (cytoplasm)
   Genes: llmg_1938

39. imidazoleglycerol phosphate dehydratase (IGPDH), EC 4.2.1.19
   D erythro 1 Imidazol 4 yl glycerol 3 phosphate + H → H2O + 3 Imidazol 4 yl 2 oxopropyl phosphate  (cytoplasm)
   Genes: llmg_1294

40. Leucyl tRNA synthetase (LEUTRS), EC 6.1.1.4
   ATP + L_Leucine + tRNA Leu → AMP + H + L Leucyl tRNA Leu + Diphosphate  (cytoplasm)
   Genes: llmg_1741

41. O Acetyl L homoserine acetate lyase adding methanethiol (METACH)
   O Acetyl L homoserine + Hydrogen_sulfide ⇌ Acetate + H + L_Homocysteine  (cytoplasm)
   Genes: llmg_0091

42. methionine adenosyltransferase (METAT), EC 2.5.1.6
   ATP + H2O + L_Methionine → S Adenosyl L methionine + Phosphate + Diphosphate  (cytoplasm)
   Genes: llmg_2160

43. ribosylhomocysteinase (RHC)
   H2O + S Ribosyl L homocysteine → L_Homocysteine + D_Ribose  (cytoplasm)

44. L serine deaminase (SERD_L), EC 4.3.1.15, 4.3.1.17, 4.3.1.19
   L_Serine → Ammonium + Pyruvate  (cytoplasm)
   Genes: llmg_1732 and llmg_1733

45. shikimate kinase (SHKK), EC 2.7.1.71
   ATP + Shikimate → ADP + H + Shikimate 5 phosphate  (cytoplasm)
   Genes: llmg_1925

46. threonine synthase (THRS), EC 4.2.3.1
   H2O + O Phospho L homoserine → Phosphate + L_Threonine  (cytoplasm)
   Genes: llmg_2387

47. threonine aldolase (THRA), EC 4.1.2.48, 4.1.2.5
   L_Threonine ⇌ Acetaldehyde + Glycine  (cytoplasm)
   Genes: llmg_0563

48. L threonine deaminase (THRD_L), EC 4.3.1.19
   L_Threonine → 2_Oxobutanoate + Ammonium  (cytoplasm)
   Genes: llmg_1278 or llmg_1279 or llmg_1276

49. Threonyl tRNA synthetase (THRTRS), EC 6.1.1.3
   ATP + L_Threonine + tRNA Thr → AMP + H + Diphosphate + L Threonyl tRNA Thr  (cytoplasm)
   Genes: llmg_2169

50. tryptophan synthase indole (TRPS2), EC 4.2.1.122, 4.2.1.20
   Indole + L_Serine → H2O + L_Tryptophan  (cytoplasm)
   Genes: llmg_1041 and llmg_1042

51. Tyrosyl tRNA synthetase (TYRTRS), EC 6.1.1.1
   ATP + tRNA Tyr + L_Tyrosine → AMP + H + Diphosphate + L Tyrosyl tRNA Tyr  (cytoplasm)
   Genes: llmg_0401